MNXR203110: reaction in the MetaNetX namespace

Reaction: (3R,4S,5R)-3,4,5,6-tetrahydroxy-2-oxohexanoate = 3-hydroxypyruvate + D-glyceraldehyde
Mass and charge balanced.
Compounds:
- (3R,4S,5R)-3,4,5,6-tetrahydroxy-2-oxohexanoate (MNXM1411669; chebi:231434), C6H9O7, charge -1, SMILES O=C([O-])C(=O)[C@H](O)[C@@H](O)[C@H](O)CO
- 3-hydroxypyruvate (MNXM392; chebi:17180), C3H3O4, charge -1, SMILES O=C([O-])C(=O)CO
- D-glyceraldehyde (MNXM435; chebi:17378), C3H6O3, charge 0, SMILES O=C[C@H](O)CO

The same reaction in each source database:
- Rhea 80047: D-glyceraldehyde + 3-hydroxypyruvate = (3R,4S,5R)-3,4,5,6-tetrahydroxy-2-oxohexanoate
